Transcription factor: TP63 (tumor protein p63)
Species: Homo sapiens
Database: TRRUST v2
Content: regulatory links found by sentence-based text mining and checked by hand

Activated targets (4):
- CDKN1A (cyclin dependent kinase inhibitor 1A): PMID 16007146
- TCF4 (transcription factor 4): PMID 22232078
- VDR (vitamin D receptor): PMID 22521434, 16462763, 17716971
- BAX (BCL2 associated X, apoptosis regulator): PMID 16007146

Repressed targets (2):
- ID2 (inhibitor of DNA binding 2): PMID 21478550
- KLF4 (KLF transcription factor 4): PMID 20972454

Targets, direction not stated (9):
- XPC (XPC complex subunit, DNA damage recognition and repair factor): PMID 17984111
- FDXR (ferredoxin reductase): PMID 12370809
- DELEC1 (deleted in esophageal cancer 1): PMID 21317427
- PPARA (peroxisome proliferator activated receptor alpha): PMID 19458633
- DDB2 (damage specific DNA binding protein 2): PMID 17984111
- SMARCD3 (SWI/SNF related BAF chromatin remodeling complex subunit D3): PMID 15988020
- BRCA1 (BRCA1 DNA repair associated): PMID 24556685
- ZNF750 (zinc finger protein 750): PMID 22922031
- EVPL (envoplakin): PMID 15988020
